Thyroid hormone imbalance leading to neurodevelopmental abnormalities
Homo sapiens pathway, WikiPathways WP5227
Classified as: thyroid hormone biosynthetic pathway; thyroid hormone signaling pathway; GABAergic interneuron; oligodendrocyte

Adverse outcome pathway for the effect of thyroid hormone disruption. This AOP network is based on the human-relevant AOPs in AOP-Wiki that involve thyroid hormone and neurological adverse outcomes.

How the pathway is wired (the order is not curated; it follows the arrows of the diagram):
1. KE424: NIS inhibition is linked to [Thyroid hormone biosynthesis pathway]
2. KE424: NIS inhibition -> KE425: Decrease of thyroidal iodide
3. KE424: NIS inhibition -> KE277: Decrease thyroid hormone synthesis
4. KE425: Decrease of thyroidal iodide -> KE277: Decrease thyroid hormone synthesis
5. KE425: Decrease of thyroidal iodide -> KE281: Decreased T4 in serum
6. KE277: Decrease thyroid hormone synthesis -> KE425: Decrease of thyroidal iodide
7. KE277: Decrease thyroid hormone synthesis is linked to [Thyroid hormone biosynthesis pathway]
8. KE277: Decrease thyroid hormone synthesis -> KE281: Decreased T4 in serum
9. KE281: Decreased T4 in serum -> KE381: Reduced levels of BDNF
10. KE281: Decreased T4 in serum -> KE280: Decreased T4 in neuronal tissue
11. KE381: Reduced levels of BDNF is linked to [BDNF signaling pathway]
12. KE381: Reduced levels of BDNF -> KE851: Decreased GABAergic interneurons
13. KE851: Decreased GABAergic interneurons is linked to [GABA receptor signaling pathway]
14. KE851: Decreased GABAergic interneurons -> KE385: Decreased synaptogenesis
15. KE385: Decreased synaptogenesis is linked to [Hippocampal synaptogenesis and neurogenesis]
16. KE385: Decreased synaptogenesis -> KE386: Decreased neuronal network function
17. KE386: Decreased neuronal network function -> KE341: Learning and memory impairment
18. KE280: Decreased T4 in neuronal tissue -> KE381: Reduced levels of BDNF
19. KE280: Decreased T4 in neuronal tissue -> KE756: Altered hippocampal gene expression
20. KE756: Altered hippocampal gene expression is linked to [Hippocampal synaptogenesis and neurogenesis]
21. KE756: Altered hippocampal gene expression -> KE757: Altered hippocampal anatomy
22. KE757: Altered hippocampal anatomy -> KE758: Altered hippocampal physiology
23. KE758: Altered hippocampal physiology -> KE319: loss of cochlear function
24. KE758: Altered hippocampal physiology -> KE42: Decreased cognitive function
25. KE279: Thyroperoxidase inhibition is linked to [Thyroid hormone biosynthesis pathway]
26. KE279: Thyroperoxidase inhibition -> KE277: Decrease thyroid hormone synthesis
27. KE1656: Thyroid receptor antagonism -> KE2104: Decreased binding TH to thyroid receptor
28. KE1656: Thyroid receptor antagonism -> KE756: Altered hippocampal gene expression
29. KE2104: Decreased binding TH to thyroid receptor -> KE2105: Decreased myelin basic protein expression in oligodendrocytes
30. KE2105: Decreased myelin basic protein expression in oligodendrocytes -> KE2106: Impaired oligodendrocyte maturation
31. KE2106: Impaired oligodendrocyte maturation -> KE2107: Hypomyelination
32. KE2107: Hypomyelination -> KE2108: Altered white brain matter
33. KE2108: Altered white brain matter -> KE42: Decreased cognitive function
34. [Oligodendrocyte specification and differentiation, leading to myelin components for CNS] is linked to KE2105: Decreased myelin basic protein expression in oligodendrocytes
35. [Oligodendrocyte specification and differentiation, leading to myelin components for CNS] is linked to KE2106: Impaired oligodendrocyte maturation
36. [Oligodendrocyte specification and differentiation, leading to myelin components for CNS] is linked to KE2107: Hypomyelination

Linked pathways: Thyroid hormone biosynthesis pathway; BDNF signaling pathway; Hippocampal synaptogenesis and neurogenesis; GABA receptor signaling pathway; Oligodendrocyte specification and differentiation, leading to myelin components for CNS
Diagram labels: Thyroid hormone production; Brain
References:
- Marty S et al. (2021) Towards a science-based testing strategy to identify maternal thyroid hormone imbalance and neurodevelopmental effects in the progeny - part II: how can key events of relevant adverse outcome pathways be addressed in toxicological assessments? Crit Rev Toxicol. PMID 34074207
- Sauer UG et al. (2020) Toward a science-based testing strategy to identify maternal thyroid hormone imbalance and neurodevelopmental effects in the progeny - part I: which parameters from human studies are most relevant for toxicological assessments? Crit Rev Toxicol. PMID 33305658